NAD(+) biosynthesis in Clostridium perfringens (strain ATCC 13124 / DSM 756 / JCM 1290 / NCIMB 6125 / NCTC 8237 / Type A)

Class: Cofactor biosynthesis

Sub-pathway: deamido-NAD(+) from nicotinate D-ribonucleotide
Step 1 of 1: Probable nicotinate-nucleotide adenylyltransferase, gene nadD (CPF_2380), UniProt Q0TNI7, EC 2.7.7.18
  nicotinate beta-D-ribonucleotide + ATP + H(+) = deamido-NAD(+) + diphosphate [RHEA:22860]
  Function: Catalyzes the reversible adenylation of nicotinate mononucleotide (NaMN) to nicotinic acid adenine dinucleotide (NaAD).
  Evidence for the pathway: by sequence model

Sub-pathway: quinolinate from iminoaspartate
Step 1 of 1: Quinolinate synthase, gene nadA (CPF_0382), UniProt Q0TU51, EC 2.5.1.72
  iminosuccinate + dihydroxyacetone phosphate => quinolinate + phosphate + 2 H2O + H(+) [RHEA:25888]
  Cofactors: [4Fe-4S] cluster
  Location: Cytoplasm
  Function: Catalyzes the condensation of iminoaspartate with dihydroxyacetone phosphate to form quinolinate.
  Evidence for the pathway: by sequence model
